# Ppp1r1b-Sstr3 complex
Organism: Rattus norvegicus
Source: CORUM 5.0

Subunits:
1. Ppp1r1b
2. Sstr3